# hsa-miR-101-2-5p
Organism: Homo sapiens
Identifier: MIMAT0037312

Regulation collected from pathway and interaction resources:
CEBPA (CCAAT/enhancer-binding protein alpha) induces transcription of hsa-miR-101-2-5p [TransmiR; PMID 28217257]
HMGA1 (High mobility group protein HMG-I/HMG-Y) induces transcription of hsa-miR-101-2-5p [TransmiR; PMID 19169275]
HNF4A (Hepatocyte nuclear factor 4-alpha) induces transcription of hsa-miR-101-2-5p [TransmiR; PMID 28217257]
MYC (Myc proto-oncogene protein) represses transcription of hsa-miR-101-2-5p [TransmiR; PMID 24002871]